MAFA (MAF bZIP transcription factor A)
Homo sapiens, PhosphoSitePlus regulatory sites

Protein type: DNA-binding; Oncoprotein; Transcription factor; Tumor suppressor
UniProt: Q8NHW3

Modified sites with a known effect (8):
- S14 phosphorylation: MGAELPSsPLAIEYV | function: activity, induced | process: cell differentiation, altered; transcription, induced | note: activation of crystallin and NQO1 expression | PMID 11416124
- K32 sumoylation: DLMKFEVkKEPPEAE | process: transcription, inhibited | PMID 19029092
- S49 phosphorylation: CHRLPPGsLSSTPLS | function: protein degradation; molecular association, regulation; ubiquitination | process: carcinogenesis, induced; transcription, induced | protein binding: PCAF (induced) | PMID 18042454
- T53 phosphorylation: PPGSLSStPLSTPCS | function: protein degradation; molecular association, regulation; ubiquitination | process: carcinogenesis, induced; transcription, induced | protein binding: PCAF (induced) | PMID 18042454
- T57 phosphorylation: LSSTPLStPCSSVPS | function: activity, induced; protein degradation; molecular association, regulation; ubiquitination | process: carcinogenesis, induced; transcription, induced; signaling pathway regulation | protein binding: PCAF (induced) | note: Ubiquitin proteosomal pathway | PMID 18042454; 19407223; 23660596; 35406570
- S61 phosphorylation: PLSTPCSsVPSSPSF | function: protein degradation; molecular association, regulation; ubiquitination | process: carcinogenesis, induced; transcription, induced | protein binding: PCAF (induced) | PMID 18042454
- S65 phosphorylation: PCSSVPSsPSFCAPS | function: activity, induced; protein degradation | process: cell differentiation, altered; transcription, induced | note: activation of crystallin and NQO1 expression | PMID 11416124; 35406570
- T134 phosphorylation: NPEALNLtPEDAVEA | domain Maf_N | function: protein degradation | process: signaling pathway regulation | note: Ubiquitin proteosomal pathway | PMID 19407223; 23660596
